# cgr-miR-30a-5p

Organism: Cricetulus griseus
Source: miRTarBase
Content: experimentally tested microRNA to target interactions; genes are those of the organism named

Repressed targets with strong evidence (1):
- Skp2 (S-phase kinase associated protein 2): Luciferase reporter assay, qRT-PCR, Western blot (site AACTACTACTTGAAACTATTGTTTACAGATTAGTGA); PMID 26256096
